Text mining of the figure suggests these Homo sapiens genes: CD28, CARD11, IKZF2, TP73, PLCG1, PLCG2, GATA3, HNRNPA2B1, BCL10, GPR183, RHOA, NOTCH1, KY, IRF4, STAT3

Caption: Schematic summary of genetic abnormalities in ATL cells. (A) Accumulation of mutations in TCR signaling and NF-κB pathway. (B) examples of minor mutations. Intragenic deletions and mutations in genes other than those involved in TCR signaling. (C) possible effects of cytosine guanine dinucleotide (CpG) island methylator phenotype (CIMP). CSNK2B, casein kinase II subunit β; CSNK2A1, casein kinase 2 α 1; CSNK1A1, casein kinase 1 α 1; HNRNPA2B1, heterogeneous nuclear ribonucleoproteins A2/B1; IKZF2, zinc finger protein Helios.
Paper: Adult T-cell leukemia: molecular basis for clonal expansion and transformation of HTLV-1–infected T cells. Toshiki Watanabe. Blood. 2017 Mar 2;129(9):1071-1081. PMC5374731, Figure 2
Pathway figure: Schematic summary of genetic abnormalities in ATL cells
